Signaling by ALK fusions and activated point mutants (part 2 of 3)

Organism: Homo sapiens
Source: Reactome R-HSA-9725370

Part of: Signaling by ALK in cancer

Steps, following the curated links (steps without a link are placed after those that make their inputs), 31 in all:

(7) ALK fusions bind GRB2
GRB2 + GRB2- and PLC gamma-binding ALK fusion protein dimers -> ALK fusion dimers:GRB2
Location: cytosol
NPM-ALK, TFG-ALK and ATIC-ALK fusion proteins have been demonstrated to bind GRB2 by GST-pulldown and co-immunoprecipitation (Fujimoto et al, 1996; Trinei et al, 2000; Hernandez et al, 2002). In the case of NPM-ALK, GRB binding is independent of the recruitment of SHC and IRS1, as the GRB2 interaction is not abrogated by the mutation of the primary SHC and IRS binding site at Y567 (Fujimoto et al, 1996). Neither direct binding of GRB2 nor a defined GRB2 binding site have been identified in the context of an ALK fusion protein, and recruitment may be mediated by other adaptor proteins, including PTPN11 (Voena et al, 2007). GRB2 binding appears to contribute to the transformation potential of the ALK fusion proteins, possibly by linking to the MAP kinase signaling pathway (Fujimoto et al, 1996; reviewed in Palmer, 2009). In some ALK fusions, the fusion partner may also be responsible for activation of the MAP kinase signaling pathway, as is the case for EML4-ALK fusions (Hrustanovic et al 2015).
Where:
  GRB2- and PLC gamma-binding ALK fusion protein dimers = any of NPM1(1-117)-p-7Y ALK(1058-1620) fusion dimer, TFG(1-138)-p-7Y ALK(1058-1620) fusion dimer, TFG(1-193)-p-7Y ALK(1058-1620) dimer, TFG(1-240)-p-7Y ALK(1058-1620) fusion dimer, ATIC(1-230)-p-7Y ALK(1059-1620) fusion dimer, ATIC(1-229)-p-7Y ALK(1058-1620) fusion dimer
  NPM1(1-117)-p-7Y ALK(1058-1620) fusion dimer = complex of 2 NPM1(1-117)-p-7Y-ALK(1058-1620) fusion
  NPM1(1-117)-p-7Y-ALK(1058-1620) fusion: with Insertion of residues 1058 to 1620 at 118 from UniProt:Q9UM73 ALK, O4'-phospho-L-tyrosine at 1278, O4'-phospho-L-tyrosine at 1282, O4'-phospho-L-tyrosine at 1283, O4'-phospho-L-tyrosine at 1096, O4'-phospho-L-tyrosine at 1359, O4'-phospho-L-tyrosine at 1507, O4'-phospho-L-tyrosine at 1604
  TFG(1-138)-p-7Y ALK(1058-1620) fusion dimer = complex of 2 TFG(1-138)-p-7Y-ALK(1058-1620) fusion
  TFG(1-138)-p-7Y-ALK(1058-1620) fusion: with Insertion of residues 1058 to 1620 at 139 from UniProt:Q9UM73 ALK, O4'-phospho-L-tyrosine at 1096, O4'-phospho-L-tyrosine at 1278, O4'-phospho-L-tyrosine at 1282, O4'-phospho-L-tyrosine at 1283, O4'-phospho-L-tyrosine at 1359, O4'-phospho-L-tyrosine at 1507, O4'-phospho-L-tyrosine at 1604
  TFG(1-193)-p-7Y ALK(1058-1620) dimer = complex of 2 TFG(1-193)-p-7Y-ALK(1058-1620)
  TFG(1-193)-p-7Y-ALK(1058-1620): with Insertion of residues 1058 to 1620 at 194 from UniProt:Q9UM73 ALK, O4'-phospho-L-tyrosine at 1096, O4'-phospho-L-tyrosine at 1278, O4'-phospho-L-tyrosine at 1282, O4'-phospho-L-tyrosine at 1283, O4'-phospho-L-tyrosine at 1359, O4'-phospho-L-tyrosine at 1507, O4'-phospho-L-tyrosine at 1604
  TFG(1-240)-p-7Y ALK(1058-1620) fusion dimer = complex of 2 TFG(1-240)-p-7Y-ALK(1058-1620) fusion
  TFG(1-240)-p-7Y-ALK(1058-1620) fusion: with Insertion of residues 1058 to 1620 at 241 from UniProt:Q9UM73 ALK, O4'-phospho-L-tyrosine at 1096, O4'-phospho-L-tyrosine at 1278, O4'-phospho-L-tyrosine at 1282, O4'-phospho-L-tyrosine at 1283, O4'-phospho-L-tyrosine at 1359, O4'-phospho-L-tyrosine at 1507, O4'-phospho-L-tyrosine at 1604
  ATIC(1-230)-p-7Y ALK(1059-1620) fusion dimer = complex of 2 ATIC(1-230)-p-7Y-ALK(1059-1620) fusion
  ATIC(1-230)-p-7Y-ALK(1059-1620) fusion: with Insertion of residues 1059 to 1620 at 231 from UniProt:Q9UM73 ALK, O4'-phospho-L-tyrosine at 1096, O4'-phospho-L-tyrosine at 1278, O4'-phospho-L-tyrosine at 1282, O4'-phospho-L-tyrosine at 1283, O4'-phospho-L-tyrosine at 1359, O4'-phospho-L-tyrosine at 1507, O4'-phospho-L-tyrosine at 1604
  ATIC(1-229)-p-7Y ALK(1058-1620) fusion dimer = complex of 2 ATIC(1-229)-p-7Y-ALK(1058-1620) fusion
  ATIC(1-229)-p-7Y-ALK(1058-1620) fusion: with Insertion of residues 1058 to 1620 at 230 from UniProt:Q9UM73 ALK, O4'-phospho-L-tyrosine at 1278, O4'-phospho-L-tyrosine at 1282, O4'-phospho-L-tyrosine at 1283, O4'-phospho-L-tyrosine at 1096, O4'-phospho-L-tyrosine at 1359, O4'-phospho-L-tyrosine at 1507, O4'-phospho-L-tyrosine at 1604
  ALK fusion dimers:GRB2 = complex of GRB2, GRB2- and PLC gamma-binding ALK fusion protein dimers
PMID: 10706082, 17483340, 11943732, 26301689, 19459784, 8633037

(8) Ligand-independent dimerization of point mutants of ALK
2 ALK point mutants -> ALK point mutant dimers
Location: plasma membrane
In addition to activation by translocations that lead to the formation of ALK fusion proteins, the ALK locus is also subject to activating point mutations (reviewed in Roskoski, 2013; Hallberg and Palmer, 2016; Della Corte et al, 2018). ALK mutations are most prevalent in neuroblastoma, where they are present in 7% of sporadic and up to 50% of familial cases, but also occur at lower frequencies in non-small cell lung cancer, anaplastic thyroid cancer among other cancers (Mosse et al, 2008; Chand et al, 2013; Schonherr et al, 2011; George et al, 2008; Janoueix-Lerousy et al, 2008; reviewed in Della Corte et al, 2018). Missense mutations tend to cluster in the kinase domain, but are also found in the juxtamembrane and extracellular regions (Chen et al, 2008; Murugan et al, 2011; Wang et al, 2011). Activating mutations have been shown in several cases to lead to ligand-independent dimerization and activation, and to promote oncogenic transformation in vitro and in vivo, while some ALK mutations identified in cancers retain dependence on ligand binding (Chand et al, 2008; Schonherr et al, 2011; Chen et al, 2008; George et al, 2008; Mosse et al, 2008; Ceccon et al, 2013; Ceccon et al, 2015; Murugan et al, 2011; Wang et al, 2011; reviewed in Della Corte et al, 2018).
Where:
  ALK point mutants = any of kinase domain ALK mutants, juxtamembrane domain ALK mutants, extracellular domain ALK mutants
  kinase domain ALK mutants = any of ALK M1166R, ALK I1171N, ALK F1174L, ALK L1196M, ALK L1196Q, ALK L1198F, ALK G1201E, ALK R1275Q, ALK L1122V, ALK S1206C, ALK V1180L, ALK G1128A, ALK E1384K, ALK M1166N, ALK M1166T, ALK I1171T, ALK F1174C, ALK F1174I, ALK F1174S, ALK F1174V, ALK G1201R, ALK R1275*, ALK R1275L, ALK I1171S, ALK G1128S, ALK G1128V, ALK Y1239H
  juxtamembrane domain ALK mutants = any of ALK K1062M, ALK T1087I, ALK R1061Q
  extracellular domain ALK mutants = any of ALK H694R, ALK H224_G318del, ALK del318-782, ALK G881D, ALK S413N, ALK V597A
  ALK H224_G318del: with Deletion of residues 224 to 318
  ALK del318-782: with Deletion of residues 318 to 782
  ALK point mutant dimers = any of kinase domain ALK mutant dimers, juxtamembrane domain ALK mutant dimers, extracellular domain ALK mutant dimers
  kinase domain ALK mutant dimers = any of ALK M1166R dimer, ALK I1171N dimer, ALK F1174L dimer, ALK L1196M dimer, ALK L1196Q dimer, ALK L1198F dimer, ALK G1201E dimer, ALK R1275Q dimer, ALK L1122V dimer, ALK S1206C dimer, ALK V1180L dimer, ALK G1128A dimer, ALK E1384K dimer, ALK M1166N dimer, ALK M1166T dimer, ALK I1171T dimer, ALK F1174C dimer, ALK F1174I dimer, ALK F1174S dimer, ALK F1174V dimer, ALK G1201R dimer, ALK R1275* dimer, ALK R1275L dimer, ALK I1171S dimer, ALK G1128S dimer, ALK G1128V dimer, ALK Y1239H dimer
  ALK M1166R dimer = complex of 2 ALK M1166R
  ALK I1171N dimer = complex of 2 ALK I1171N
  ALK F1174L dimer = complex of 2 ALK F1174L
  ALK L1196M dimer = complex of 2 ALK L1196M
  ALK L1196Q dimer = complex of 2 ALK L1196Q
  ALK L1198F dimer = complex of 2 ALK L1198F
  ALK G1201E dimer = complex of 2 ALK G1201E
  ALK R1275Q dimer = complex of 2 ALK R1275Q
  ALK L1122V dimer = complex of 2 ALK L1122V
  ALK S1206C dimer = complex of 2 ALK S1206C
  ALK V1180L dimer = complex of 2 ALK V1180L
  ALK G1128A dimer = complex of 2 ALK G1128A
  ALK E1384K dimer = complex of 2 ALK E1384K
  ALK M1166N dimer = complex of 2 ALK M1166N
  ALK M1166T dimer = complex of 2 ALK M1166T
  ALK I1171T dimer = complex of 2 ALK I1171T
  ALK F1174C dimer = complex of 2 ALK F1174C
  ALK F1174I dimer = complex of 2 ALK F1174I
  ALK F1174S dimer = complex of 2 ALK F1174S
  ALK F1174V dimer = complex of 2 ALK F1174V
  ALK G1201R dimer = complex of 2 ALK G1201R
  ALK R1275* dimer = complex of 2 ALK R1275*
  ALK R1275L dimer = complex of 2 ALK R1275L
  ALK I1171S dimer = complex of 2 ALK I1171S
  ALK G1128S dimer = complex of 2 ALK G1128S
  ALK G1128V dimer = complex of 2 ALK G1128V
  ALK Y1239H dimer = complex of 2 ALK Y1239H
  juxtamembrane domain ALK mutant dimers = any of ALK K1062M dimer, ALK T1087I dimer, ALK R1061Q dimer
  ALK K1062M dimer = complex of 2 ALK K1062M
  ALK T1087I dimer = complex of 2 ALK T1087I
  ALK R1061Q dimer = complex of 2 ALK R1061Q
  extracellular domain ALK mutant dimers = any of ALK H694R dimer, ALK del224-318 dimer, ALK del318-782 dimer, ALK G881D dimer, ALK S413N dimer, ALK V597A dimer
  ALK H694R dimer = complex of 2 ALK H694R
  ALK del224-318 dimer = complex of 2 ALK H224_G318del
  ALK del318-782 dimer = complex of 2 ALK del318-782
  ALK G881D dimer = complex of 2 ALK G881D
  ALK S413N dimer = complex of 2 ALK S413N
  ALK V597A dimer = complex of 2 ALK V597A
PMID: 29455642, 18724359, 23239810, 25421750, 18923523, 23104988, 24060861, 21838707, 21596819, 18923525, 23201355, 27573755, 18923524, 21847362
Leads to: step 9

(9) Autophosphorylation of point mutants of ALK
ALK point mutant dimers [plasma membrane] + 14 ATP [cytosol] -> 14 ADP [cytosol] + p-7Y ALK point mutant dimers [plasma membrane]
Enzyme or catalyst: ALK point mutant dimers [plasma membrane], protein tyrosine kinase activity (EC 2.7.10.2)
Oncogenic point mutations in ALK promote ligand-independent transautophosphorylation, leading to constitutive downstream signaling though pathways such as the MAP kinase, PI3K-AKT, PLC gamma and STAT3 cascades (Chen et al, 2008; Mosse et al, 2008; George et al, 2008; Wang et al, 2011; Ceccon et al, 2013; Ceccon et al, 2015; reviewed in Hallberg and Palmer, 2013; Della Corte et al, 2018).
Where:
  p-7Y ALK point mutant dimers = any of p-7Y juxtamembrane domain ALK mutant dimers, p-7Y kinase domain ALK mutant dimers, p-7Y extracellular domain ALK mutant protein dimers
  p-7Y juxtamembrane domain ALK mutant dimers = any of p-7Y ALK K1062M dimer, p-7Y ALK T1087I dimer, p-7Y ALK R1061Q dimer
  p-7Y ALK K1062M dimer = complex of 2 p-7Y ALK K1062M
  p-7Y ALK K1062M: with O4'-phospho-L-tyrosine at 1096, O4'-phospho-L-tyrosine at 1278, O4'-phospho-L-tyrosine at 1282, O4'-phospho-L-tyrosine at 1283, O4'-phospho-L-tyrosine at 1359, O4'-phospho-L-tyrosine at 1507, O4'-phospho-L-tyrosine at 1604
  p-7Y ALK T1087I dimer = complex of 2 p-7Y ALK T1087I
  p-7Y ALK T1087I: with O4'-phospho-L-tyrosine at 1096, O4'-phospho-L-tyrosine at 1278, O4'-phospho-L-tyrosine at 1282, O4'-phospho-L-tyrosine at 1283, O4'-phospho-L-tyrosine at 1359, O4'-phospho-L-tyrosine at 1507, O4'-phospho-L-tyrosine at 1604
  p-7Y ALK R1061Q dimer = complex of 2 p-7Y ALK R1061Q
  p-7Y ALK R1061Q: with O4'-phospho-L-tyrosine at 1096, O4'-phospho-L-tyrosine at 1278, O4'-phospho-L-tyrosine at 1282, O4'-phospho-L-tyrosine at 1283, O4'-phospho-L-tyrosine at 1359, O4'-phospho-L-tyrosine at 1507, O4'-phospho-L-tyrosine at 1604
  p-7Y kinase domain ALK mutant dimers = any of p-7Y ALK M1166R dimer, p-7Y ALK I1171N dimer, p-7Y ALK F1174L dimer, p-7Y ALK L1196M dimer, p-7Y ALK L1196Q dimer, p-7Y ALK L1198F dimer, p-7Y ALK G1201E dimer, p-7Y ALK R1275Q dimer, p- 7Y ALK L1122V dimer, p-Y ALK S1206C dimer, p-7Y ALK V1180L dimer, p-7Y ALK G1128A dimer, p-7Y ALK E1384K dimer, p-7Y ALK M1166N dimer, p-7Y ALK M1166T dimer, p-7Y ALK I1171T dimer, p-7Y ALK F1174C dimer, p-7Y ALK F1174I dimer, p-7Y ALK F1174S dimer, p-7Y ALK F1174V dimer, p-7Y ALK G1201R dimer, p-7Y ALK R1275* dimer, p-7Y ALK R1275L dimer, p-7Y ALK I1171S dimer, p-7Y ALK G1128S dimer, p-7Y ALK G1128V dimer, p-7Y ALK Y1239H dimer
  p-7Y ALK M1166R dimer = complex of 2 p-7Y ALK M1166R
  p-7Y ALK M1166R: with O4'-phospho-L-tyrosine at 1096, O4'-phospho-L-tyrosine at 1278, O4'-phospho-L-tyrosine at 1282, O4'-phospho-L-tyrosine at 1283, O4'-phospho-L-tyrosine at 1359, O4'-phospho-L-tyrosine at 1507, O4'-phospho-L-tyrosine at 1604
  p-7Y ALK I1171N dimer = complex of 2 p-7Y ALK I1171N
  p-7Y ALK I1171N: with O4'-phospho-L-tyrosine at 1096, O4'-phospho-L-tyrosine at 1278, O4'-phospho-L-tyrosine at 1282, O4'-phospho-L-tyrosine at 1283, O4'-phospho-L-tyrosine at 1359, O4'-phospho-L-tyrosine at 1507, O4'-phospho-L-tyrosine at 1604
  p-7Y ALK F1174L dimer = complex of 2 p-7Y ALK F1174L
  p-7Y ALK F1174L: with O4'-phospho-L-tyrosine at 1278, O4'-phospho-L-tyrosine at 1282, O4'-phospho-L-tyrosine at 1283, O4'-phospho-L-tyrosine at 1096, O4'-phospho-L-tyrosine at 1359, O4'-phospho-L-tyrosine at 1507, O4'-phospho-L-tyrosine at 1604
  p-7Y ALK L1196M dimer = complex of 2 p-7Y ALK L1196M
  p-7Y ALK L1196M: with O4'-phospho-L-tyrosine at 1096, O4'-phospho-L-tyrosine at 1278, O4'-phospho-L-tyrosine at 1282, O4'-phospho-L-tyrosine at 1283, O4'-phospho-L-tyrosine at 1359, O4'-phospho-L-tyrosine at 1507, O4'-phospho-L-tyrosine at 1604
  p-7Y ALK L1196Q dimer = complex of 2 p-7Y ALK L1196Q
  p-7Y ALK L1196Q: with O4'-phospho-L-tyrosine at 1096, O4'-phospho-L-tyrosine at 1278, O4'-phospho-L-tyrosine at 1282, O4'-phospho-L-tyrosine at 1283, O4'-phospho-L-tyrosine at 1359, O4'-phospho-L-tyrosine at 1507, O4'-phospho-L-tyrosine at 1604
  p-7Y ALK L1198F dimer = complex of 2 p-7Y ALK L1198F
  p-7Y ALK L1198F: with O4'-phospho-L-tyrosine at 1096, O4'-phospho-L-tyrosine at 1278, O4'-phospho-L-tyrosine at 1282, O4'-phospho-L-tyrosine at 1283, O4'-phospho-L-tyrosine at 1359, O4'-phospho-L-tyrosine at 1507, O4'-phospho-L-tyrosine at 1604
  p-7Y ALK G1201E dimer = complex of 2 p-7Y ALK G1201E
  p-7Y ALK G1201E: with O4'-phospho-L-tyrosine at 1096, O4'-phospho-L-tyrosine at 1278, O4'-phospho-L-tyrosine at 1282, O4'-phospho-L-tyrosine at 1283, O4'-phospho-L-tyrosine at 1359, O4'-phospho-L-tyrosine at 1507, O4'-phospho-L-tyrosine at 1604
  p-7Y ALK R1275Q dimer = complex of 2 p-7Y ALK R1275Q
  p-7Y ALK R1275Q: with O4'-phospho-L-tyrosine at 1278, O4'-phospho-L-tyrosine at 1282, O4'-phospho-L-tyrosine at 1283, O4'-phospho-L-tyrosine at 1096, O4'-phospho-L-tyrosine at 1359, O4'-phospho-L-tyrosine at 1507, O4'-phospho-L-tyrosine at 1604
  p- 7Y ALK L1122V dimer = complex of 2 p- 7Y ALK L1122V
  p- 7Y ALK L1122V: with O4'-phospho-L-tyrosine at 1096, O4'-phospho-L-tyrosine at 1278, O4'-phospho-L-tyrosine at 1282, O4'-phospho-L-tyrosine at 1283, O4'-phospho-L-tyrosine at 1359, O4'-phospho-L-tyrosine at 1507, O4'-phospho-L-tyrosine at 1604
  p-Y ALK S1206C dimer = complex of 2 p-Y ALK S1206C
  p-Y ALK S1206C: with O4'-phospho-L-tyrosine at 1096, O4'-phospho-L-tyrosine at 1278, O4'-phospho-L-tyrosine at 1282, O4'-phospho-L-tyrosine at 1283, O4'-phospho-L-tyrosine at 1359, O4'-phospho-L-tyrosine at 1507, O4'-phospho-L-tyrosine at 1604
  p-7Y ALK V1180L dimer = complex of 2 p-7Y ALK V1180L
  p-7Y ALK V1180L: with O4'-phospho-L-tyrosine at 1096, O4'-phospho-L-tyrosine at 1278, O4'-phospho-L-tyrosine at 1282, O4'-phospho-L-tyrosine at 1283, O4'-phospho-L-tyrosine at 1359, O4'-phospho-L-tyrosine at 1507, O4'-phospho-L-tyrosine at 1604
  p-7Y ALK G1128A dimer = complex of 2 p-7Y ALK G1128A
  p-7Y ALK G1128A: with O4'-phospho-L-tyrosine at 1096, O4'-phospho-L-tyrosine at 1278, O4'-phospho-L-tyrosine at 1282, O4'-phospho-L-tyrosine at 1283, O4'-phospho-L-tyrosine at 1359, O4'-phospho-L-tyrosine at 1507, O4'-phospho-L-tyrosine at 1604
  p-7Y ALK E1384K dimer = complex of 2 p-7Y ALK E1384K
  p-7Y ALK E1384K: with O4'-phospho-L-tyrosine at 1096, O4'-phospho-L-tyrosine at 1278, O4'-phospho-L-tyrosine at 1282, O4'-phospho-L-tyrosine at 1283, O4'-phospho-L-tyrosine at 1359, O4'-phospho-L-tyrosine at 1507, O4'-phospho-L-tyrosine at 1604
  p-7Y ALK M1166N dimer = complex of 2 p-7Y ALK M1166N
  p-7Y ALK M1166N: with O4'-phospho-L-tyrosine at 1096, O4'-phospho-L-tyrosine at 1278, O4'-phospho-L-tyrosine at 1282, O4'-phospho-L-tyrosine at 1283, O4'-phospho-L-tyrosine at 1359, O4'-phospho-L-tyrosine at 1507, O4'-phospho-L-tyrosine at 1604
  p-7Y ALK M1166T dimer = complex of 2 p-7Y ALK M1166T
  p-7Y ALK M1166T: with O4'-phospho-L-tyrosine at 1096, O4'-phospho-L-tyrosine at 1278, O4'-phospho-L-tyrosine at 1282, O4'-phospho-L-tyrosine at 1283, O4'-phospho-L-tyrosine at 1359, O4'-phospho-L-tyrosine at 1507, O4'-phospho-L-tyrosine at 1604
  p-7Y ALK I1171T dimer = complex of 2 p-7Y ALK I1171T
  p-7Y ALK I1171T: with O4'-phospho-L-tyrosine at 1096, O4'-phospho-L-tyrosine at 1278, O4'-phospho-L-tyrosine at 1282, O4'-phospho-L-tyrosine at 1283, O4'-phospho-L-tyrosine at 1359, O4'-phospho-L-tyrosine at 1507, O4'-phospho-L-tyrosine at 1604
  p-7Y ALK F1174C dimer = complex of 2 p-7Y ALK F1174C
  p-7Y ALK F1174C: with O4'-phospho-L-tyrosine at 1278, O4'-phospho-L-tyrosine at 1282, O4'-phospho-L-tyrosine at 1283, O4'-phospho-L-tyrosine at 1096, O4'-phospho-L-tyrosine at 1359, O4'-phospho-L-tyrosine at 1507, O4'-phospho-L-tyrosine at 1604
  p-7Y ALK F1174I dimer = complex of 2 p-7Y ALK F1174I
  p-7Y ALK F1174I: with O4'-phospho-L-tyrosine at 1278, O4'-phospho-L-tyrosine at 1282, O4'-phospho-L-tyrosine at 1283, O4'-phospho-L-tyrosine at 1096, O4'-phospho-L-tyrosine at 1359, O4'-phospho-L-tyrosine at 1507, O4'-phospho-L-tyrosine at 1604
  p-7Y ALK F1174S dimer = complex of 2 p-7Y ALK F1174S
  p-7Y ALK F1174S: with O4'-phospho-L-tyrosine at 1278, O4'-phospho-L-tyrosine at 1282, O4'-phospho-L-tyrosine at 1283, O4'-phospho-L-tyrosine at 1096, O4'-phospho-L-tyrosine at 1359, O4'-phospho-L-tyrosine at 1507, O4'-phospho-L-tyrosine at 1604
  p-7Y ALK F1174V dimer = complex of 2 p-7Y ALK F1174V
  p-7Y ALK F1174V: with O4'-phospho-L-tyrosine at 1278, O4'-phospho-L-tyrosine at 1282, O4'-phospho-L-tyrosine at 1283, O4'-phospho-L-tyrosine at 1096, O4'-phospho-L-tyrosine at 1359, O4'-phospho-L-tyrosine at 1507, O4'-phospho-L-tyrosine at 1604
  p-7Y ALK G1201R dimer = complex of 2 p-7Y ALK G1201R
  p-7Y ALK G1201R: with O4'-phospho-L-tyrosine at 1096, O4'-phospho-L-tyrosine at 1278, O4'-phospho-L-tyrosine at 1282, O4'-phospho-L-tyrosine at 1283, O4'-phospho-L-tyrosine at 1359, O4'-phospho-L-tyrosine at 1507, O4'-phospho-L-tyrosine at 1604
  p-7Y ALK R1275* dimer = complex of 2 p-7Y ALK R1275*
  p-7Y ALK R1275*: with O4'-phospho-L-tyrosine at 1278, O4'-phospho-L-tyrosine at 1282, O4'-phospho-L-tyrosine at 1283, O4'-phospho-L-tyrosine at 1096, O4'-phospho-L-tyrosine at 1359, O4'-phospho-L-tyrosine at 1507, O4'-phospho-L-tyrosine at 1604
  p-7Y ALK R1275L dimer = complex of 2 p-7Y ALK R1275L
  p-7Y ALK R1275L: with O4'-phospho-L-tyrosine at 1278, O4'-phospho-L-tyrosine at 1282, O4'-phospho-L-tyrosine at 1283, O4'-phospho-L-tyrosine at 1096, O4'-phospho-L-tyrosine at 1359, O4'-phospho-L-tyrosine at 1507, O4'-phospho-L-tyrosine at 1604
  p-7Y ALK I1171S dimer = complex of 2 p-7Y ALK I1171S
  p-7Y ALK I1171S: with O4'-phospho-L-tyrosine at 1096, O4'-phospho-L-tyrosine at 1278, O4'-phospho-L-tyrosine at 1282, O4'-phospho-L-tyrosine at 1283, O4'-phospho-L-tyrosine at 1359, O4'-phospho-L-tyrosine at 1507, O4'-phospho-L-tyrosine at 1604
  p-7Y ALK G1128S dimer = complex of 2 p-7Y ALK G1128S
  p-7Y ALK G1128S: with O4'-phospho-L-tyrosine at 1096, O4'-phospho-L-tyrosine at 1278, O4'-phospho-L-tyrosine at 1282, O4'-phospho-L-tyrosine at 1283, O4'-phospho-L-tyrosine at 1359, O4'-phospho-L-tyrosine at 1507, O4'-phospho-L-tyrosine at 1604
  p-7Y ALK G1128V dimer = complex of 2 p-7Y ALK G1128V
  p-7Y ALK G1128V: with O4'-phospho-L-tyrosine at 1096, O4'-phospho-L-tyrosine at 1278, O4'-phospho-L-tyrosine at 1282, O4'-phospho-L-tyrosine at 1283, O4'-phospho-L-tyrosine at 1359, O4'-phospho-L-tyrosine at 1507, O4'-phospho-L-tyrosine at 1604
  p-7Y ALK Y1239H dimer = complex of 2 p-7Y ALK Y1239H
  p-7Y ALK Y1239H: with O4'-phospho-L-tyrosine at 1096, O4'-phospho-L-tyrosine at 1278, O4'-phospho-L-tyrosine at 1282, O4'-phospho-L-tyrosine at 1283, O4'-phospho-L-tyrosine at 1359, O4'-phospho-L-tyrosine at 1507, O4'-phospho-L-tyrosine at 1604
  p-7Y extracellular domain ALK mutant protein dimers = any of p-7Y ALK H694R dimer, p-7Y ALK del224-318 dimer, p-7Y ALK del318-782 dimer, p-7Y ALK G881D dimer, p-7Y ALK S413N dimer, p-7Y ALK V597A dimer
  p-7Y ALK H694R dimer = complex of 2 p-7Y ALK H694R
  p-7Y ALK H694R: with O4'-phospho-L-tyrosine at 1096, O4'-phospho-L-tyrosine at 1278, O4'-phospho-L-tyrosine at 1282, O4'-phospho-L-tyrosine at 1283, O4'-phospho-L-tyrosine at 1359, O4'-phospho-L-tyrosine at 1507, O4'-phospho-L-tyrosine at 1604
  p-7Y ALK del224-318 dimer = complex of 2 p-7Y ALK del224-318
  p-7Y ALK del224-318: with Deletion of residues 224 to 318, O4'-phospho-L-tyrosine at 1096, O4'-phospho-L-tyrosine at 1278, O4'-phospho-L-tyrosine at 1282, O4'-phospho-L-tyrosine at 1283, O4'-phospho-L-tyrosine at 1359, O4'-phospho-L-tyrosine at 1507, O4'-phospho-L-tyrosine at 1604
  p-7Y ALK del318-782 dimer = complex of 2 p-7Y ALK del318-782
  p-7Y ALK del318-782: with Deletion of residues 318 to 782, O4'-phospho-L-tyrosine at 1096, O4'-phospho-L-tyrosine at 1278, O4'-phospho-L-tyrosine at 1282, O4'-phospho-L-tyrosine at 1283, O4'-phospho-L-tyrosine at 1359, O4'-phospho-L-tyrosine at 1507, O4'-phospho-L-tyrosine at 1604
  p-7Y ALK G881D dimer = complex of 2 p-7Y ALK G881D
  p-7Y ALK G881D: with O4'-phospho-L-tyrosine at 1096, O4'-phospho-L-tyrosine at 1278, O4'-phospho-L-tyrosine at 1282, O4'-phospho-L-tyrosine at 1283, O4'-phospho-L-tyrosine at 1359, O4'-phospho-L-tyrosine at 1507, O4'-phospho-L-tyrosine at 1604
  p-7Y ALK S413N dimer = complex of 2 p-7Y ALK S413N
  p-7Y ALK S413N: with O4'-phospho-L-tyrosine at 1096, O4'-phospho-L-tyrosine at 1278, O4'-phospho-L-tyrosine at 1282, O4'-phospho-L-tyrosine at 1283, O4'-phospho-L-tyrosine at 1359, O4'-phospho-L-tyrosine at 1507, O4'-phospho-L-tyrosine at 1604
  p-7Y ALK V597A dimer = complex of 2 p-7Y ALK V597A
  p-7Y ALK V597A: with O4'-phospho-L-tyrosine at 1096, O4'-phospho-L-tyrosine at 1278, O4'-phospho-L-tyrosine at 1282, O4'-phospho-L-tyrosine at 1283, O4'-phospho-L-tyrosine at 1359, O4'-phospho-L-tyrosine at 1507, O4'-phospho-L-tyrosine at 1604
PMID: 24060861, 29455642, 18724359, 23239810, 25421750, 18923525, 18923524, 21847362
Leads to: step 19, step 16, step 13, step 10

(10) ALK mutants bind PI3KR1
PIK3R1 + PI3K-binding ALK mutants -> ALK mutants:PIK3R1
Location: cytosol
Various ALK fusions and point mutants have been shown to form stable, active complexes with the PI3K and to activate downstream signaling through AKT/PKB (Bai et al, 2000; Slupianek et al, 2001; Slupianek and Tomasz, 2004; Marzec et al, 2007; Chen et al, 2008; Chand et al, 2013; George et al, 2008; Janoieux-Lerousey et al, 2008; Wong et al, 2011; Cerchietti et al, 2011; Wiesner et al, 2014; Koivunen et al, 2008; Ren et al, 2012; Cazes et al, 2013; Okubo et al, 2103; reviewed in Della Corte et al, 2018; Hallberg and Palmer, 2013; Ducray et al, 2019). Attempts to define a binding site for the p85 regulatory subunit of PI3K on NPM-ALK identified fragment with a putative p85 phospho-tyrosine binding site that was capable of blocking the interaction of PIK3R1 when co-expressed. In spite of this, mutation of the putative tyrosine residue did not block PIK3R1 binding, suggesting that the interaction may be mediated by an adaptor protein. SHC, CRKL and GAB2 each formed complexes with both PIK3R1 and NPM-ALK as assessed by co-immunoprecipitation, making them candidates (Bai et al, 2000).
Signaling through the PI3K/AKT pathway activates the anti-apoptotic pathway contributing to oncogenesis (Bai et al, 2000; Slupianek et al, 2001; reviewed in Rososki, 2013; Ducray et al, 2019).
Where:
  PI3K-binding ALK mutants = any of NPM1(1-117)-p-7Y ALK(1058-1620) fusion dimer, CLTC(2-1634)-p-7Y ALK(1059-1620) fusion dimer, DCTN1(1-1065)-p-7Y ALK(1058-1620) fusion dimer, EML4(1-223)-p-7Y ALK(1059-1620) fusion dimer, EML4(1-223)insKMSTREKNSQV -p-7Y ALK(1059-1620) fusion dimer, EML4(1-486)-p-7Y ALK(1058-1620) fusion dimer, EML4(1-569)-p-7Y ALK(1078-1620) fusion dimer, KIF5B(2-575)-p-7Y ALK(1063-1620) fusion dimer, FN1(32-1201)-p-7Y ALK(1022-1620) fusion dimer, p-7Y ALK F1174I dimer, p-7Y ALK F1174L dimer, p-7Y ALK F1174S dimer, p-7Y ALK R1275Q dimer, p-7Y ALK K1062M dimer, p-7Y ALK del224-318 dimer, p-7Y ALK del318-782 dimer, p-7Y ALK L1198F dimer, p-7Y ALK G1201E dimer, p-7Y ALK G1128A dimer, p-7Y ALK I1171N dimer, p-7Y ALK R1192P dimer, p-7Y ALK F1245C dimer, CLTC(2-1634)-p-7Y ALK(1058-1620) fusion dimer, DCTN1(1-1177)-p-7Y ALK(1058-1620) fusion dimer, DCTN1(1-599)-p-7Y ALK(1058-1620) fusion dimer, EML4(1-780)-p-7Y ALK(1058-1620) fusion dimer
  CLTC(2-1634)-p-7Y ALK(1059-1620) fusion dimer = complex of 2 CLTC(2-1634)insV-p-7Y-ALK(1059-1620) fusion
  CLTC(2-1634)insV-p-7Y-ALK(1059-1620) fusion: with Insertion of residues 1059 to 1620 at 1635 from UniProt:Q9UM73 ALK, Replacement of residues 1634 to 1634 by YV, O4'-phospho-L-tyrosine at 1096, O4'-phospho-L-tyrosine at 1278, O4'-phospho-L-tyrosine at 1282, O4'-phospho-L-tyrosine at 1283, O4'-phospho-L-tyrosine at 1359, O4'-phospho-L-tyrosine at 1507, O4'-phospho-L-tyrosine at 1604
  DCTN1(1-1065)-p-7Y ALK(1058-1620) fusion dimer = complex of 2 DCTN1(1-1065)-p-7Y-ALK(1058-1620) fusion
  DCTN1(1-1065)-p-7Y-ALK(1058-1620) fusion: with Insertion of residues 1058 to 1620 at 1066 from UniProt:Q9UM73 ALK, O4'-phospho-L-tyrosine at 1096, O4'-phospho-L-tyrosine at 1278, O4'-phospho-L-tyrosine at 1282, O4'-phospho-L-tyrosine at 1283, O4'-phospho-L-tyrosine at 1359, O4'-phospho-L-tyrosine at 1507, O4'-phospho-L-tyrosine at 1604
  EML4(1-223)-p-7Y ALK(1059-1620) fusion dimer = complex of 2 EML4(1-223)-p-7Y-ALK(1059-1620) fusion
  EML4(1-223)-p-7Y-ALK(1059-1620) fusion: with Insertion of residues 1059 to 1620 at 224 from UniProt:Q9UM73 ALK, O4'-phospho-L-tyrosine at 1278, O4'-phospho-L-tyrosine at 1282, O4'-phospho-L-tyrosine at 1283, O4'-phospho-L-tyrosine at 1096, O4'-phospho-L-tyrosine at 1359, O4'-phospho-L-tyrosine at 1507, O4'-phospho-L-tyrosine at 1604
  EML4(1-223)insKMSTREKNSQV -p-7Y ALK(1059-1620) fusion dimer = complex of 2 EML4(1-223)insKMSTREKNSQV-p-7Y-ALK(1059-1620) fusion
  EML4(1-223)insKMSTREKNSQV-p-7Y-ALK(1059-1620) fusion: with Insertion of residues 1059 to 1620 at 224 from UniProt:Q9UM73 ALK, Replacement of residues 223 to 223 by EKMSTREKNSQV, O4'-phospho-L-tyrosine at 1278, O4'-phospho-L-tyrosine at 1282, O4'-phospho-L-tyrosine at 1283, O4'-phospho-L-tyrosine at 1096, O4'-phospho-L-tyrosine at 1359, O4'-phospho-L-tyrosine at 1507, O4'-phospho-L-tyrosine at 1604
  EML4(1-486)-p-7Y ALK(1058-1620) fusion dimer = complex of 2 EML4(1-486)-p-7Y-ALK(1058-1620) fusion
  EML4(1-486)-p-7Y-ALK(1058-1620) fusion: with Insertion of residues 1058 to 1620 at 487 from UniProt:Q9UM73 ALK, O4'-phospho-L-tyrosine at 1278, O4'-phospho-L-tyrosine at 1282, O4'-phospho-L-tyrosine at 1283, O4'-phospho-L-tyrosine at 1096, O4'-phospho-L-tyrosine at 1359, O4'-phospho-L-tyrosine at 1507, O4'-phospho-L-tyrosine at 1604
  EML4(1-569)-p-7Y ALK(1078-1620) fusion dimer = complex of 2 EML4(1-569)-p-7Y-ALK(1078-1620) fusion
  EML4(1-569)-p-7Y-ALK(1078-1620) fusion: with Insertion of residues 1078 to 1620 at 570 from UniProt:Q9UM73 ALK, O4'-phospho-L-tyrosine at 1096, O4'-phospho-L-tyrosine at 1278, O4'-phospho-L-tyrosine at 1282, O4'-phospho-L-tyrosine at 1283, O4'-phospho-L-tyrosine at 1359, O4'-phospho-L-tyrosine at 1507, O4'-phospho-L-tyrosine at 1604
  KIF5B(2-575)-p-7Y ALK(1063-1620) fusion dimer = complex of 2 KIF5B(2-575)-p-7Y-ALK(1063-1620) fusion
  KIF5B(2-575)-p-7Y-ALK(1063-1620) fusion: with Insertion of residues 1063 to 1620 at 576 from UniProt:Q9UM73 ALK, O4'-phospho-L-tyrosine at 1096, O4'-phospho-L-tyrosine at 1278, O4'-phospho-L-tyrosine at 1282, O4'-phospho-L-tyrosine at 1283, O4'-phospho-L-tyrosine at 1359, O4'-phospho-L-tyrosine at 1507, O4'-phospho-L-tyrosine at 1604
  FN1(32-1201)-p-7Y ALK(1022-1620) fusion dimer = complex of 2 FN1(32-1201)-p-7Y-ALK(1022-1620) fusion
  FN1(32-1201)-p-7Y-ALK(1022-1620) fusion: with Insertion of residues 1022 to 1620 at 1202 from UniProt:Q9UM73 ALK, O4'-phospho-L-tyrosine at 1096, O4'-phospho-L-tyrosine at 1278, O4'-phospho-L-tyrosine at 1282, O4'-phospho-L-tyrosine at 1283, O4'-phospho-L-tyrosine at 1359, O4'-phospho-L-tyrosine at 1507, O4'-phospho-L-tyrosine at 1604
  p-7Y ALK R1192P dimer = complex of 2 p-7Y ALK R1192P
  p-7Y ALK R1192P: with O4'-phospho-L-tyrosine at 1096, O4'-phospho-L-tyrosine at 1278, O4'-phospho-L-tyrosine at 1282, O4'-phospho-L-tyrosine at 1283, O4'-phospho-L-tyrosine at 1359, O4'-phospho-L-tyrosine at 1507, O4'-phospho-L-tyrosine at 1604
  p-7Y ALK F1245C dimer = complex of 2 p-7Y ALK F1245C
  p-7Y ALK F1245C: with O4'-phospho-L-tyrosine at 1096, O4'-phospho-L-tyrosine at 1278, O4'-phospho-L-tyrosine at 1282, O4'-phospho-L-tyrosine at 1283, O4'-phospho-L-tyrosine at 1359, O4'-phospho-L-tyrosine at 1507, O4'-phospho-L-tyrosine at 1604
  CLTC(2-1634)-p-7Y ALK(1058-1620) fusion dimer = complex of 2 CLTC(2-1634)insDGVSSVTQAGVQWRDLGSLQPSRARLPGHVAADHPPA-p-7Y-ALK(1058-1620) fusion
  CLTC(2-1634)insDGVSSVTQAGVQWRDLGSLQPSRARLPGHVAADHPPA-p-7Y-ALK(1058-1620) fusion: with Insertion of residues 1058 to 1620 at 1635 from UniProt:Q9UM73 ALK, Replacement of residues 1634 to 1634 by YDGVSSVTQAGVQWRDLGSLQPSRARLPGHVAADHPPA, O4'-phospho-L-tyrosine at 1278, O4'-phospho-L-tyrosine at 1282, O4'-phospho-L-tyrosine at 1283, O4'-phospho-L-tyrosine at 1096, O4'-phospho-L-tyrosine at 1359, O4'-phospho-L-tyrosine at 1507, O4'-phospho-L-tyrosine at 1604
  DCTN1(1-1177)-p-7Y ALK(1058-1620) fusion dimer = complex of 2 DCTN1(1-1177)-p-7Y-ALK(1058-1620) fusion
  DCTN1(1-1177)-p-7Y-ALK(1058-1620) fusion: with Insertion of residues 1058 to 1620 at 1178 from UniProt:Q9UM73 ALK, O4'-phospho-L-tyrosine at 1096, O4'-phospho-L-tyrosine at 1278, O4'-phospho-L-tyrosine at 1282, O4'-phospho-L-tyrosine at 1283, O4'-phospho-L-tyrosine at 1359, O4'-phospho-L-tyrosine at 1507, O4'-phospho-L-tyrosine at 1604
  DCTN1(1-599)-p-7Y ALK(1058-1620) fusion dimer = complex of 2 DCTN1(1-599)-p-7Y-ALK(1058-1620) fusion
  DCTN1(1-599)-p-7Y-ALK(1058-1620) fusion: with Insertion of residues 1058 to 1620 at 600 from UniProt:Q9UM73 ALK, O4'-phospho-L-tyrosine at 1096, O4'-phospho-L-tyrosine at 1278, O4'-phospho-L-tyrosine at 1282, O4'-phospho-L-tyrosine at 1283, O4'-phospho-L-tyrosine at 1359, O4'-phospho-L-tyrosine at 1507, O4'-phospho-L-tyrosine at 1604
  EML4(1-780)-p-7Y ALK(1058-1620) fusion dimer = complex of 2 EML4(1-780)-p-7Y-ALK(1058-1620) fusion
  EML4(1-780)-p-7Y-ALK(1058-1620) fusion: with Insertion of residues 1058 to 1620 at 781 from UniProt:Q9UM73 ALK, O4'-phospho-L-tyrosine at 1096, O4'-phospho-L-tyrosine at 1278, O4'-phospho-L-tyrosine at 1282, O4'-phospho-L-tyrosine at 1283, O4'-phospho-L-tyrosine at 1359, O4'-phospho-L-tyrosine at 1507, O4'-phospho-L-tyrosine at 1604
  ALK mutants:PIK3R1 = complex of PIK3R1, PI3K-binding ALK mutants
PMID: 18594010, 21494621, 31366041, 21656749, 22249260, 29455642, 24445538, 18923523, 22570254, 11110708, 15588951, 23139213, 23104988, 11280786, 24060861, 17353907, 18923525, 18923524, 23201355
Leads to: step 11

(11) ALK mutants bind PI3KCA
PIK3CA + ALK mutants:PIK3R1 -> PI3K-binding ALK fusions:PI3K
Location: cytosol
The catalytic subunit of PI3K is recruited downstream ALK fusions and point mutants signal through the PI3K pathway as assessed by both binding and activity assays (Bai et al, 2000; Slupianek and Tomasz, 2001; Slupianek et al, 2004; Koivunen et al, 2008; George et al, 2008; Wang et al, 2011; reviewed in Roskoski, 2013; Hallberg and Palmer, 2013; Della Corte et al, 2018; Ducray et al, 2019).
Where:
  PI3K-binding ALK fusions:PI3K = complex of PIK3CA, ALK mutants:PIK3R1
PMID: 11110708, 15588951, 18594010, 31366041, 21656749, 11280786, 24060861, 29455642, 18923525, 23201355
Leads to: step 12

(12) PI3K synthesizes PIP3 downstream of ALK mutants
PIP2 [plasma membrane] + ATP [cytosol] -> PIP3 [plasma membrane] + ADP [cytosol]
Enzyme or catalyst: PI3K-binding ALK fusions:PI3K [cytosol], 1-phosphatidylinositol-4,5-bisphosphate 3-kinase activity (active unit: PI3K-binding ALK mutants) (EC 2.7.1.153)
PI3K phosphorylates PIP2 to PIP3 downstream of activated ALK fusions and mutants, leading to activation of the AKT pathway as assessed by S473 phosphorylation (Bai et al, 2000; Slupianek et al, 2001; Slupianek et al, 2004; Chen et al, 2008). AKT signaling contributes to apoptotic escape and cellular proliferation through regulation of proteins such as CDKN1B/p27, CCND2 and BCL2L11/BIM, among others (Gu et al, 2004; Rassidakis et al, 2005; Marzec et al, 2007; reviewed in Chiarle et al, 2008; Hallberg and Palmer, 2013).
Where:
  PIP2 = 1-phosphatidyl-1D-myo-inositol 4,5-bisphosphate(5-)
  PIP3 = 1-phosphatidyl-1D-myo-inositol 3,4,5-trisphosphate(7-)
PMID: 11110708, 15588951, 14962911, 15374880, 11280786, 24060861, 17353907, 18097461, 18923524

(13) ALK mutants bind SHC
SHC-binding ALK mutant dimers + SHC1 p46,p52 -> ALK mutant dimers:SHC1
Location: cytosol
Early studies with the NPM-ALK fusion identified two putative consensus sequences for phosphotyrosine binding proteins such as SHC. Coimmunoprecipitation studies in NIH 3T3 cells determined that the predominant SHC binding site is at tyrosine 567 (equivalent to Y1507 in the full length protein). SHC is tyrosine phosphorylated and associated with both NPM-ALK and GRB2 in these cells (Fujimoto et al, 1996). SHC has also been demonstrated to be a target of ALK-mediated phosphorylation in ALK-amplified neuroblastoma cells (Miyake et al, 2002). Mutation of the Y567 binding site to F abrogates the binding of SHC to the fusion protein, but does not eliminate the transforming activity of the protein, suggesting that SHC binding is not essential to cellular transformation (Fujimoto et al, 1996). SHC has also been shown to bind to other ALK fusions, including those with TFG, ATIC and FN1 and to contribute to signaling and transformation to various extents (Hernandez et al, 2002; Trinei et al, 2000; Ren et al, 2012; Okubo et al, 2012; Cazes et al, 2013reviewed in Hallberg and Palmer, 2013; Hallberg and Palmer, 2016; Roskoski, 2013)
Where:
  SHC-binding ALK mutant dimers = any of NPM1(1-117)-p-7Y ALK(1058-1620) fusion dimer, TFG(1-138)-p-7Y ALK(1058-1620) fusion dimer, TFG(1-193)-p-7Y ALK(1058-1620) dimer, TFG(1-240)-p-7Y ALK(1058-1620) fusion dimer, ATIC(1-230)-p-7Y ALK(1059-1620) fusion dimer, FN1(32-1201)-p-7Y ALK(1022-1620) fusion dimer, p-7Y ALK F1174L dimer, p-7Y ALK R1275Q dimer, p-7Y ALK K1062M dimer, p-7Y ALK del224-318 dimer, p-7Y ALK del318-782 dimer, p-7Y ALK F1174I dimer, p-7Y ALK L1198F dimer, p-7Y ALK G1201E dimer, p-7Y ALK G1128A dimer, p-7Y ALK I1171N dimer, p-7Y ALK R1192P dimer, p-7Y ALK F1245C dimer, ATIC(1-229)-p-7Y ALK(1058-1620) fusion dimer
  SHC1 p46,p52 = any of SHC1-3, SHC1-2
  ALK mutant dimers:SHC1 = complex of SHC-binding ALK mutant dimers, SHC1 p46,p52
PMID: 23139213, 10706082, 22249260, 12185581, 24060861, 11943732, 8633037, 22570254, 27573755, 23201355
Leads to: step 14

(14) ALK mutants phosphorylate SHC1
ALK mutant dimers:SHC1 + 3 ATP -> 3 ADP + ALK fusion dimers:p-3Y SHC1
Location: cytosol
Enzyme or catalyst: ALK mutant dimers:SHC1, protein tyrosine kinase activity (active unit: ALK) (EC 2.7.10.2)
SHC is tyrosine phosphorylated downstream of ALK fusion proteins. SHC may stimulate signaling through the MAP kinase cascade by virtue of its interaction with GRB2. The relative importance of this pathway to the oncogenic properties varies somewhat among different fusion proteins (Fujimoto et al, 1996; Trinei et al, 2000; Hernandez et al, 2002; Ren et al, 2012; reviewed in Hallberg and Palmer, 2013; Hallberg and Palmer, 2016).
Where:
  ALK fusion dimers:p-3Y SHC1 = complex of SHC-binding ALK mutant dimers, p-3Y SHC1-2, p-3Y SHC1-3
  p-3Y SHC1-2, p-3Y SHC1-3 = any of p-Y239,Y240,Y317-SHC1-2, p-Y194,Y195,Y272-SHC1-3
  p-Y239,Y240,Y317-SHC1-2: with O4'-phospho-L-tyrosine at 239, O4'-phospho-L-tyrosine at 240, O4'-phospho-L-tyrosine at 317
  p-Y194,Y195,Y272-SHC1-3: with O4'-phospho-L-tyrosine at 194, O4'-phospho-L-tyrosine at 195, O4'-phospho-L-tyrosine at 272
PMID: 10706082, 24060861, 11943732, 8633037, 22570254, 27573755
Leads to: step 15

(15) ALK mutants:p-3Y SHC binds GRB2
GRB2 + ALK fusion dimers:p-3Y SHC1 -> ALK fusion dimers:p-3Y SHC1:GRB2
Location: cytosol
GRB2 is found in complex with SHC in cells expressing a number of ALK fusion proteins and may contribute to signaling through the MAP kinase and PI3K pathways. In some backgrounds, GRB2 may also bind directly to the fusion protein itself to promote signaling (Fukimoto et al, 1996; Hernandez et al, 2002; Trinei et al, 2000; reviewed in Hallberg and Palmer, 2013; Hallberg and Palmer, 2016; Roskoski, 2013).
Where:
  ALK fusion dimers:p-3Y SHC1:GRB2 = complex of SHC-binding ALK mutant dimers, GRB2, p-3Y SHC1-2, p-3Y SHC1-3
PMID: 10706082, 24060861, 11943732, 8633037, 27573755

(16) ALK mutants bind STAT3
STAT3 + STAT3-activating ALK mutants -> STAT3-activating ALK mutants:STAT3
Location: cytosol
The STAT3 signaling pathway is a major downstream target of several oncogenic ALK proteins (Zamo et al, 2002; Zhang et al, 2002; Amin et al, 2003; Chiarle et al, 2003; Chiarle et al, 2005; Koivunen et al, 2008; Takezawa et al, 2011; Cerchietti et al, 2011; Wong et al, 2011; Okubo et al, 2012; Cazes et al, 2013; reviewed in Chiarle et al, 2008; Hallberg and Palmer 2013; Hallberg and Palmer, 2016). STAT3 is phosphorylated at tyrosine 705 downstream of active ALK and oncogenic ALK fusion proteins and contributes to cellular survival (Zamo et al, 2002; Zhang et al, 2002; Amin et al, 2003; Chiarle et al, 2003; Chiarle et al, 2005; reviewed in Chiarle et al, 2008; Palmer et al, 2009).
Whether STAT3 activation downstream of ALK is mediated directly by the receptor itself or depends on JAK3 is controversial (Zhang et al, 2002; Han et al 2006 a,b; Lai et al, 2005; Marzec et al. 2005; Shi et al, 2006; reviewed in Palmer et al, 2009). STAT3 is also phosphorylated at serine 727 in a manner that depends on the PI3K, mTOR and MAPK pathways. The functional significance of S727 phsophorylation is not entirely clear (Gambi et al, 2019). STAT3 supports cell survival by promoting the expression of a number of cell cycle and anti-apoptotic genes (reviewed in Chiarle et al, 2008).
Where:
  STAT3-activating ALK mutants = any of NPM1(1-117)-p-7Y ALK(1058-1620) fusion dimer, KIF5B(2-575)-p-7Y ALK(1063-1620) fusion dimer, FN1(32-1201)-p-7Y ALK(1022-1620) fusion dimer, CLTC(2-1634)-p-7Y ALK(1058-1620) fusion dimer, CLTC(2-1634)-p-7Y ALK(1059-1620) fusion dimer, EML4(1-223)-p-7Y ALK(1059-1620) fusion dimer, EML4(1-223)insKMSTREKNSQV -p-7Y ALK(1059-1620) fusion dimer, EML4(1-486)-p-7Y ALK(1058-1620) fusion dimer, EML4(1-569)-p-7Y ALK(1078-1620) fusion dimer, p-7Y ALK F1174L dimer, p-7Y ALK K1062M dimer, p-7Y ALK del224-318 dimer, p-7Y ALK del318-782 dimer, p-7Y ALK F1174I dimer, p-7Y ALK G1128A dimer, p-7Y ALK I1171N dimer, p-7Y ALK R1192P dimer, p-7Y ALK F1245C dimer, p-7Y ALK R1275Q dimer, EML4(1-780)-p-7Y ALK(1058-1620) fusion dimer
  STAT3-activating ALK mutants:STAT3 = complex of STAT3, STAT3-activating ALK mutants
PMID: 12424201, 18594010, 21494621, 16170336, 16871283, 11751994, 21656749, 16825495, 22249260, 12934099, 16939498, 23139213, 21415216, 16153455, 15895073, 24060861, 30692217, 11850821, 18097461, 19459784, 27573755
Leads to: step 17

(17) ALK mutants phosphorylate STAT3
STAT3-activating ALK mutants:STAT3 + 2 ATP -> 2 ADP + STAT3-activating ALK mutants:p-Y STAT3
Location: cytosol
Enzyme or catalyst: STAT3-activating ALK mutants:STAT3, protein tyrosine kinase activity (active unit: STAT3-activating ALK mutants) (EC 2.7.10.2)
STAT3 is tyrosine phosphorylated at residue 705, and this phosphorylation is required for STAT3 dimerization, nuclear translocation, and DNA binding. The function of serine 727 phosphorylation is not clear, however it occurs independently of tyrosine phosphorylation (reviewed in Yu et al, 2014; Guanizo et al, 2018).
Where:
  STAT3-activating ALK mutants:p-Y STAT3 = complex of STAT3-activating ALK mutants, p-Y705,S727-STAT3(2-770)
  p-Y705,S727-STAT3(2-770): with O-phospho-L-serine at 727, O4'-phospho-L-tyrosine at 705
PMID: 25342631, 29873274
Leads to: step 18

(18) pY-STAT3 dimer translocates to the nucleus downstream of ALK mutants
STAT3-activating ALK mutants:p-Y STAT3 [cytosol] -> p-Y705,S727-STAT3 dimer [nucleoplasm]
STAT3 is a key regulator of transcriptional events downstream of oncogenic forms of ALK, including NPM-ALK (reviewed in Turner and Alexander, 2006; Chiarle et al, 2008; Ducray et al, 2019).
STAT3 is phosphorylated at tyrosine 705 downstream of active ALK and oncogenic ALK fusion proteins and contributes to cellular survival. Tyrosine phosphorylation at residue 705 is required for STAT3 dimerization, nuclear translocation, and DNA binding (Zamo et al, 2002; Zhang et al, 2002; Amin et al, 2003; Chiarle et al, 2003; Chiarle et al, 2005; reviewed in Chiarle et al, 2008; Palmer et al, 2009).
STAT3 is also phosphorylated at serine 727 in a manner that depends on the PI3K, mTOR and MAPK pathways. The functional significance of S727 phosphorylation is not entirely clear (Gambi et al, 2019).
Whether STAT3 activation downstream of ALK is mediated directly by the receptor itself or depends on JAK3 is controversial (Zhang et al, 2002; Han et al 2006 a,b; Lai et al, 2005; Marzec et al. 2005; Shi et al, 2006; reviewed in Palmer et al, 2009). STAT3 supports cell survival by promoting the expression of a number of cell cycle and anti-apoptotic genes (reviewed in Chiarle et al, 2008; Ducray et al, 2019).
Where:
  p-Y705,S727-STAT3 dimer = complex of 2 p-Y705,S727-STAT3(1-770)
  p-Y705,S727-STAT3(1-770): with O-phospho-L-serine at 727, O4'-phospho-L-tyrosine at 705
PMID: 12424201, 31366041, 16170336, 16871283, 11751994, 16825495, 12934099, 16939498, 16482213, 16153455, 15895073, 30692217, 18097461, 11850821, 19459784
Leads on, in another pathway, to: MECP2 binds the STAT5A gene (in Nuclear events stimulated by ALK signaling in cancer); p-Y705,S727 STAT3 dimer binds NOTCH gene (in Nuclear events stimulated by ALK signaling in cancer); p-Y705, S727 STAT3 dimer binds ICOS promoter (in Nuclear events stimulated by ALK signaling in cancer); STAT3, DNMT1 and HDAC1 bind PTPN6 gene (in Nuclear events stimulated by ALK signaling in cancer); pY-STAT3 binds the IRF4 promoter downstream of NPM1-ALK (in Nuclear events stimulated by ALK signaling in cancer); NPM1-ALK- and STAT3-dependent TWIST gene expression (in Nuclear events stimulated by ALK signaling in cancer)

(19) ALK fusion proteins bind PLCG1
PIP3 [plasma membrane] + PLCG1 [plasma membrane] + GRB2- and PLC gamma-binding ALK fusion protein dimers [cytosol] -> PLC gamma-binding ALK fusion proteins:PLCG1 [plasma membrane]
Based on studies with the oncogenic NPM-ALK fusion, oncogenic ALK fusions are believed to signal through the PLC gamma signaling pathway. PLCG1 binds to phosphorylated tyrosine 1604 on the activated receptor. PLCG1 signaling contributes to mitogenesis and cellular proliferation downstream of ALK signaling (Bai et al, 1998; Hernandez et al, 2002; reviewed in Chiarle et al, 2008; Hallberg and Palmer, 2013; Roskoski, 2013; Ducray et al, 2019).
Where:
  PLC gamma-binding ALK fusion proteins:PLCG1 = complex of PIP3, PLCG1, GRB2- and PLC gamma-binding ALK fusion protein dimers
PMID: 31366041, 24060861, 9819383, 11943732, 18097461, 23201355
Leads to: step 20